TtrR regulon
Pasteurella multocida subsp. multocida str. Pm70, RegPrecise 3

Biological process: Tetrathionate reduction
Effector: Tetrathionate
Regulator family: LuxR
Regulator locus tag: PM0725
Regulog: TtrR - Pasteurellales
Regulator type: Transcription factor
Regulation mode: activator
Size: 5 genes in 2 operons
Method: comparative genomics reconstruction; positions are relative to the first gene's start codon

Regulated operons:
- ttrB-ttrC-ttrA. Site: GTTTATGTGGAAAACCACAATAGT at -107 (score 6.5). Genes: ttrB (PM0723): Tetrathionate reductase subunit B; ttrC (PM0722): Tetrathionate reductase subunit C; ttrA (PM0721): Tetrathionate reductase subunit A.
- ttrS-ttrR. Site: ACTATTGTGGTTTTCCACATAAAC at -64 (score 6.5). Genes: ttrS (PM0724): Tetrathionate reduction sensor protein TtrS; ttrR (PM0725): Tetrathionate reduction response regulator protein TtrR, LuxR family.
